TNFRSF12A: innate immunity interactions
Curated in InnateDB. Organism: Homo sapiens.

TNFSF12 interacts with TNFRSF12A (physical association). far western blotting, epithelial cell, embryonic kidney cell line, PMID 23750247